Characterised fungal biosynthetic genes: UCS1025A (FunBGCs)

Organism: Acremonium sp. KY4917

Genes, in cluster order
- ucsF (QBC88150.1; 333 aa, +): 2OG-Fe(II)-dependent dioxygenase UcsF